(9Z,12Z,15Z,18Z)-3-oxotetracosa-9,12,15,18-tetraenoyl-CoA (cpd34767) in ModelSEED biochemistry

formula C45H68N7O18P3S, charge -4, mass 1120.05; SMILES CCCCC/C=C\C/C=C\C/C=C\C/C=C\CCCCCC(=O)CC(=O)SCCNC(=O)CCNC(=O)[C@H](O)C(C)(C)COP(=O)([O-])OP(=O)([O-])OC[C@H]1O[C@@H](n2cnc3c(N)ncnc32)[C@H](O)[C@@H]1OP(=O)([O-])[O-]; InChIKey WSALICWLARPULC-GJYKHRJNSA-J

Synonyms: (9Z,12Z,15Z,18Z)-3-oxotetracosatetraenoyl-CoA; (9Z,12Z,15Z,18Z)-3-oxotetracosatetraenoyl-coenzyme A(4-); 3'-phosphonatoadenosine 5'-{3-[(3R)-4-({3-[(2-{[(9Z,12Z,15Z,18Z)-3-oxotetracosa-9,12,15,18-tetraenoyl]sulfanyl}ethyl)amino]-3-oxopropyl}amino)-3-hydroxy-2,2-dimethyl-4-oxobutyl] diphosphate}

MetaCyc CPD-17329; ChEBI 73857

Formed in:
- NADP + (3R,9Z,12Z,15Z,18Z)-3-hydroxytetracosa-9,12,15,18-tetraenoyl-CoA <=> NADPH + H+ + (9Z,12Z,15Z,18Z)-3-oxotetracosa-9,12,15,18-tetraenoyl-CoA (rxn47176)
- H+ + Malonyl-CoA + (7Z,10Z,13Z,16Z)-Docosatetraenoyl-CoA <=> CoA + CO2 + (9Z,12Z,15Z,18Z)-3-oxotetracosa-9,12,15,18-tetraenoyl-CoA (rxn47640)